MNXR113912: (+)-copaly-diphosphate diphosphate-lyase (cyclizing, miltiradiene-forming)

Reaction: diphosphate + miltiradiene = (+)-copalyl diphosphate
Mass and charge balanced.
Compounds:
- diphosphate (MNXM11; chebi:33019), HO7P2, charge -3, SMILES [H]OP(=O)([O-])OP(=O)([O-])[O-]
- miltiradiene (MNXM97168; chebi:65037), C20H32, charge 0, SMILES CC(C)C1=CCC2=C(CC[C@H]3C(C)(C)CCC[C@]23C)C1
- (+)-copalyl diphosphate (MNXM738940; chebi:58635), C20H33O7P2, charge -3, SMILES C=C1CC[C@H]2C(C)(C)CCC[C@]2(C)[C@H]1CC/C(C)=C/COP(=O)([O-])OP(=O)([O-])[O-]
EC numbers: 4.2.3.-; 4.2.3.131 (miltiradiene synthase)

The same reaction in each source database:
- KEGG R10585 ((+)-copaly-diphosphate diphosphate-lyase (cyclizing, miltiradiene-forming)): Copalyl diphosphate <=> Miltiradiene + Diphosphate
- MetaCyc RXN-13338: (+)-copalyl diphosphate => miltiradiene + diphosphate
- Rhea 33983: (+)-copalyl diphosphate = miltiradiene + diphosphate
- ModelSEED rxn23599 (miltiradiene synthase; (+)-copaly-diphosphate diphosphate-lyase (cyclizing, miltiradiene-forming); RXN-13338.c): Copalyl diphosphate = PPi + H+ + miltiradiene
